L-serine biosynthesis in Archaeoglobus fulgidus (strain ATCC 49558 / DSM 4304 / JCM 9628 / NBRC 100126 / VC-16)

Class: Amino-acid biosynthesis

Sub-pathway: L-serine from 3-phospho-D-glycerate
Step 1 of 3: D-3-phosphoglycerate dehydrogenase, gene serA (AF_0813), UniProt O29445, EC 1.1.1.95
  (2R)-3-phosphoglycerate + NAD(+) = 3-phosphooxypyruvate + NADH + H(+) [RHEA:12641]
Step 3 of 3: Phosphoserine phosphatase, gene AF_2138, UniProt O28142, EC 3.1.3.3
  O-phospho-L-serine + H2O = L-serine + phosphate [RHEA:21208]
  O-phospho-D-serine + H2O = D-serine + phosphate [RHEA:24873]
  Cofactors: Mg(2+)
